Ether lipid biosynthesis
Homo sapiens pathway, WikiPathways WP5275
Classified as: rhizomelic chondrodysplasia punctata type 5; rhizomelic chondrodysplasia punctata type 1; lipid metabolic pathway; Zellweger syndrome; rhizomelic chondrodysplasia punctata; rhizomelic chondrodysplasia punctata type 2; classic metabolic pathway; rhizomelic chondrodysplasia punctata type 3; peroxisome biogenesis disorder 1A; Zellweger syndrome pathway; ether lipid metabolic pathway

Ether lipid biosynthesis in humans.

Ether lipids (e.g. plasmalogens), are peroxisome-derived glycerophospholipids where the hydrocarbon chain at the sn-1 position of the glycerol backbone is attached by an ether bond (single bond between carbon and oxygen atom). Ether lipids are used to form non-lamellar inverted hexagonal structures in model membranes (indicating they could facilitate membrane fusion processes). Lipid raft microdomains (cholesterol-rich membrane regions involved in cellular signaling) rely on ether lipids for their organization and stability. [PMID:28523433].

The pathway knowledge depicted in this model stems from Robert C. Murphy, who endorsed version r123734.

Metabolic conversion missing an identifier from Rhea have been visualized with double line thickness.

Interactions:
- [Fatty acid biosynthesis] leads to Fatty acid
- Fatty acid is converted to Acyl-CoA (catalysed by ACS; "fatty acids are first activated to fatty acyl-CoAs by an acyl-CoA synthetase (ACS) associated with the peroxisomal membrane." [PMID:28523433]; PMID 28523433)
- Acyl-CoA -- Acyl-CoA
- Acyl-CoA is converted to Fatty alcohol + PFCRD (catalysed by (FAR1, FAR2); Rhea 52717; PMID 15220348, 28523433)
- Acyl-CoA + DHAP is converted to Acyl-GnP + Coenzyme A + RCDP2 (catalysed by GNPAT; Rhea 17658; PMID 15687349)
- Fatty alcohol -- Fatty alcohol
- Acyl-GnP + Fatty alcohol is converted to Alkyl-GnP + Fatty acid + RCDP3 (catalysed by AGPS; Rhea 36172; PMID 8399344)
- Acyl-GnP -- Acyl-GnP (catalysed by PexRAP (DHRS7B); PMID 28523433)
- Alkyl-GnP -- Alkyl-GnP (catalysed by PexRAP (DHRS7B); PMID 28523433)
- Alkyl-GnP is converted to LPA-O (catalysed by UNIDENTIFIED, PexRAP (DHRS7B); Rhea 36176; PMID 28523433)
- LPA-O + Acyl-CoA is converted to PA-O + Coenzyme A (catalysed by LPCAT1; Rhea 36236)
- PA-O is converted to DG-O (catalysed by (LPIN3, LPIN1, LPIN2); Rhea 36240; Rhea ID matching based on EC-code overlap.; PMID 20231281)
- DG-O is converted to PE-O (catalysed by CEPT1; Rhea 36188; PMID 10191259)
- DG-O is converted to PC-O (catalysed by CEPT1; Rhea 36180; PMID 10191259)
- DG-O is converted to GalEAG (catalysed by UGT8; Rhea 13094; Reaction does not seem to be represented in Rhea, nor linked from UniProt to Rhea.; PMID 10801776)
- PE-O is converted to PE-P (catalysed by PEDS1; Rhea 22957; PMID 32209662, 31604315, 33859415)
- PE-O is converted to Fatty Aldehyde (catalysed by AGMO)
- PE-P is converted to LPE-P
- LPE-P is converted to MG-P
- MG-P is converted to LPA-P
- LPA-P is converted to PA-P
- PA-P is converted to DG-Plasmalogen
- DG-Plasmalogen is converted to PC-Plasmalogen
- Fatty Aldehyde is converted to Fatty Acid (catalysed by FALDH (ALDH3A2))
- PC-O is converted to Fatty Aldehyde (catalysed by AGMO)
- GalEAG is converted to Seminolipid (catalysed by GAL3ST1; Rhea 41745; PMID 8830034)
- Seminolipid is converted to GalEAG (catalysed by ARSA; Rhea 21301; PMID 237979)
- Acyl-GnP is converted to LPA (catalysed by PexRAP (DHRS7B); PMID 28523433)
- organelle needs (PEX1, PEX3, PEX16, PEX19) (PMID 28523433)
- organelle leads to Neonatal adrenoleukodystrophy (dashed line)
- organelle leads to Zellweger syndrome (dashed line)
- PEX5L leads to RCDP5 (dashed line)
- AGPS -- AGPS + RCDP1 + RCDP5 (requires PEX7; stimulated by (PEX5L, PEX7); PMID 28523433)
- 1-O-alkyl-sn-glycerol is converted to LPA-O (catalysed by DGKQ; Rhea 16938)

Genes and proteins (24): DHRS7B, LPIN3, GNPAT, PEX1, AGMO, ACAD10, ARSA, ALDH3A2, PEDS1, LPCAT1, AGPS, PEX5L, PEX7, GAL3ST1, LPIN1, DGKQ, UGT8, LPIN2, CEPT1, FAR1, FAR2, PEX3, PEX16, PEX19

Metabolites: PC-Plasmalogen (LIPID MAPS LMGP01030000), DG-O (LIPID MAPS LMGL02020000), Acyl-CoA (LIPID MAPS LMFA07050000), MG-P (LIPID MAPS LMGL01030000), Alkyl-GnP (LIPID MAPS LMGP22020000), Fatty acid (LIPID MAPS LMFA01010000), LPA (LIPID MAPS LMGP10050000), Acyl-GnP (LIPID MAPS LMGP22010000), Coenzyme A (ChEBI 15346), Fatty Acid (LIPID MAPS LMFA01010000), LPA-P (LIPID MAPS LMGP10070000), LPA-O (LIPID MAPS LMGP10060000), DG-Plasmalogen (LIPID MAPS LMGL02040000), GalEAG (LIPID MAPS LMGL050200A0), 1-O-alkyl-sn-glycerol (LIPID MAPS LMGL0102000), PA-P (LIPID MAPS LMGP10030000), PC-O (LIPID MAPS LMGP01020000), PE-O (LIPID MAPS LMGP02020000), PA-O (LIPID MAPS LMGP10020000), PE-P (LIPID MAPS LMGP02030000), Fatty Aldehyde (LIPID MAPS LMFA06000000), Fatty alcohol (LIPID MAPS LMFA05000000), DHAP (ChEBI 16108), Seminolipid (LIPID MAPS LMGL05020000), LPE-P (LIPID MAPS LMGP02070000), Fatty acid (CHEBI:57560)

Linked pathways: Fatty acid biosynthesis
Diagram labels: Required for normal assembly and functions of peroxisomes; Peroxisome; Uncertain if PexRAP is used as transporter, catalyzer, or both.; Endoplasmic reticulum
Notes on components:
- UNIDENTIFIED: Putative EC number as found in RHGEA entry https://www.rhea-db.org/rhea/36175
- PexRAP (DHRS7B): AKA an acyl/alkyl DHAP reductase; "identified this gene as dhrs7b and renamed the protein PexRAP (for peroxisomal reductase activating PPARγ)" [PMID:28523433]
- ACS: AKA acyl-CoA synthetase; composed of two subunits.
- GNPAT: AKA glyceronephosphate O-acyltransferase
- PE-P: AKA PE-Plasmalogen
- PEX5L: AKA Pex5 long isoform; "While both the long and short Pex5 isoforms recognize PTS1-containing proteins, Pex5L is a co-receptor with Pex7 for the import of PTS2-containing proteins, and its loss results only in impaired PTS2-tagged protein import" [PMID:28523433]. AGPS contains a PTS2 domain (type-2 peroxisomal targeting signal). [PMID:31751594]
- PEX7: AKA peroxisomal import receptor for proteins, including AGPS [PMID:28523433]
- DHAP: aka dihydroxyacetone phosphate
- FAR1: AKA fatty acyl-CoA reductase.
- FAR2: AKA fatty acyl-CoA reductase.
Literature for components:
- PexRAP (DHRS7B): PMID 22863804
- GNPAT: PMID 9459311, 9536089
- ARSA: PMID 237979
- FALDH (ALDH3A2): PMID 25047030
- UGT8: PMID 10801776
References:
- Liu D et al. (2005) Role of dihydroxyacetonephosphate acyltransferase in the biosynthesis of plasmalogens and nonether glycerolipids. J Lipid Res. PMID 15687349
- John M. Dean et al. (2018) Structural and functional roles of ether lipids Protein Cell.. PMID 28523433
- Ferdinandusse S et al. (2021) An autosomal dominant neurological disorder caused by de novo variants in FAR1 resulting in uncontrolled synthesis of ether lipids. Genet Med. PMID 33239752
- Wainberg M et al. (2021) A genome-wide atlas of co-essential modules assigns function to uncharacterized genes. Nat Genet. PMID 33859415
- Honke K et al. (1996) Purification and characterization of 3'-phosphoadenosine-5'-phosphosulfate:GalCer sulfotransferase from human renal cancer cells. J Biochem. PMID 8830034
- Zomer AW et al. (1993) Ether lipid synthesis: purification and identification of alkyl dihydroxyacetone phosphate synthase from guinea-pig liver. Biochim Biophys Acta. PMID 8399344
- Ofman R et al. (1998) Acyl-CoA:dihydroxyacetonephosphate acyltransferase: cloning of the human cDNA and resolution of the molecular basis in rhizomelic chondrodysplasia punctata type 2. Hum Mol Genet. PMID 9536089
- Gallego-García A et al. (2019) A bacterial light response reveals an orphan desaturase for human plasmalogen synthesis. Science. PMID 31604315
- Han GS et al. (2010) Characterization of the human LPIN1-encoded phosphatidate phosphatase isoforms. J Biol Chem. PMID 20231281
- (2025) ACAD10 encodes two orphan enzymes in the ether lipid biosynthetic and salvage pathways 10.1101/2025.09.10.675409.
- Cheng JB et al. (2004) Mammalian wax biosynthesis. I. Identification of two fatty acyl-Coenzyme A reductases with different substrate specificities and tissue distributions. J Biol Chem. PMID 15220348
- Werner ER et al. (2020) TheTMEM189gene encodes plasmanylethanolamine desaturase which introduces the characteristic vinyl ether double bond into plasmalogens. Proc Natl Acad Sci U S A. PMID 32209662
- Henneberry AL et al. (1999) Cloning and expression of a human choline/ethanolaminephosphotransferase: synthesis of phosphatidylcholine and phosphatidylethanolamine. Biochem J. PMID 10191259
- Fujimoto H et al. (2000) Requirement of seminolipid in spermatogenesis revealed by UDP-galactose: Ceramide galactosyltransferase-deficient mice. J Biol Chem. PMID 10801776
- Keller MA et al. (2014) A gatekeeper helix determines the substrate specificity of Sjögren-Larsson Syndrome enzyme fatty aldehyde dehydrogenase. Nat Commun. PMID 25047030
- Yamaguchi S et al. (1975) Deficiency of seminolipid sulphatase activity in brain tissue of metachromatic leucodystrophy. J Neurochem. PMID 237979
- Irfan J Lodhi et al. (2012) Inhibiting adipose tissue lipogenesis reprograms thermogenesis and PPARγ activation to decrease diet-induced obesity Cell Metab.. PMID 22863804
- Thai TP et al. (1997) Ether lipid biosynthesis: isolation and molecular characterization of human dihydroxyacetonephosphate acyltransferase. FEBS Lett. PMID 9459311